(Gal)3 (GlcNAc)5 (Man)3 (Neu5Ac)3 (Asn)1
KEGG glycan G11872

Properties:
  Mass: 2862.6 (Asn)
  Composition: (Gal)3 (GlcNAc)5 (Man)3 (Neu5Ac)3 (Asn)1

Cross-references:
  CCSD
  GlyTouCan: G17168RO
  JCGGDB: JCGG-STR026606
